Type-2 angiotensin II receptor AGTR2 (Type-2 angiotensin II receptor, AGTR2, UniProt P50052)

Organism: Homo sapiens

Regulation:
Angiotensin II activates (+) Type-2 angiotensin II receptor AGTR2

Function:
Receptor for angiotensin II. Cooperates with MTUS1 to inhibit ERK2 activation and cell proliferation